ribose-5-phosphate isomerase (ribose-5-phosphate isomerase 1, RPI1, UniProt Q9C998)

Organism: Arabidopsis thaliana
EC: 5.3.1.6

Reactions catalysed:
D-Ribose 5-phosphate <=> D-Ribulose 5-phosphate

Function:
Ribose-5-phosphate isomerase is the probable enzyme in the chloroplast that catalyzes the interconversion of D-ribose 5-phosphate and D-ribulose 5-phosphate. In Arabidopsis thaliana, it is encoded by 4 genes (RPI1, RPI2, RPI3, RPI4).